A biochemical reaction

Equation:
L-Cysteine-S-conjugate + H2O <=> Thiol + Ammonia + Pyruvate

Compounds:
H2O (C00001, H2O)
Ammonia (C00014, NH3)
Pyruvate (C00022, C3H4O3)
Thiol (C00145, HSR)
L-Cysteine-S-conjugate (C02882, C3H6NO2SR)

Substrate-product pairs:
Pyruvate / L-Cysteine-S-conjugate (RC00488)
Thiol / L-Cysteine-S-conjugate (RC00815)

This reaction is L-cysteine-S-conjugate thiol-lyase (deaminating; 2-aminoprop-2-enoate-forming).
KEGG reaction R12188

Enzymes:
cysteine-S-conjugate beta-lyase (EC 4.4.1.13)

Orthologs:
kynurenine---oxoglutarate transaminase / cysteine-S-conjugate beta-lyase / glutamine---phenylpyruvate transaminase (CCBL, K00816): human KYAT3, KYAT1
cysteine-S-conjugate beta-lyase (metC, K01760): budding yeast IRC7, STR3; Arabidopsis CBL; E. coli metC
cysteine-S-conjugate beta-lyase (patB, malY, K14155): E. coli malY
